Plata2010_P_falciparum_iTH366 (BioModels MODEL1007060000): Cofactors RiboflavinMetabolism
Organism: Plasmodium falciparum
5 reactions and 3 genes.

reaction | equation | compartment | EC | gene rule | PMID
THMDP: acid_phosphatase | 2 H2O_H2O + Thiamine diphosphate → H_H + 2 Phosphate_HO4P + Thiamin_C12H17N4OS | cytosol | 3.1.3.2 | PFI0880c | -
FMNAT: FAD_synthetase | ATP_C10H12N5O13P3 + FMN_C17H19N4O9P + H_H → FAD + Diphosphate_HO7P2 | cytosol | 2.7.7.2 | (MAL13P1_292) or (PF10_0147) | -
THMP: acid_phosphatase | H2O_H2O + Thiamin monophosphate → Phosphate_HO4P + Thiamin_C12H17N4OS | cytosol | 3.1.3.2 | PFI0880c | -
ACP1: acid_phosphatase | FMN_C17H19N4O9P + H2O_H2O → Phosphate_HO4P + Riboflavin_C17H20N4O6 | cytosol | 3.1.3.2 | PFI0880c | -
RBFK: riboflavin_kinase | ATP_C10H12N5O13P3 + Riboflavin_C17H20N4O6 → ADP_C10H12N5O10P2 + FMN_C17H19N4O9P + H_H | cytosol | 2.7.1.26 | MAL13P1_292 | -